ORC4L: pathway-derived functional interactions
Reactome functional interaction network. Organism: Homo sapiens.

- ORC4L is functionally linked, without direction, to [same complex, shared input] CCNE1, CDC6, CDK4, CDT1, KIT-LIGAND, MCM5, MCM6, MCM7.
- ORC4L is functionally linked, without direction, to [same complex] ORC3, ORC5L.